Phosphorelay intermediate protein YPD1 (YPD1, YDL235C, UniProt Q07688); also called Histidine-containing phosphotransfer protein YPD1, Tyrosine phosphatase-dependent protein 1

Organism: Saccharomyces cerevisiae S288C
General function: phosphorylation
Specific function: Phosphorelay intermediate protein that is part of the branched SLN1-YPD1-SKN7/SSK1 two-component regulatory system, which controls activity of the HOG1 pathway and gene expression in response to changes in the osmolarity of the extracellular environment. Catalyzes the phosphoryl group transfer from the membrane-bound osmosensing histidine kinase SLN1 to two distinct response regulator proteins, SSK1 in the cytoplasm, and transcription factor SKN7 in the nucleus.

Pathways:
Stress-activated signalling pathways: high osmolarity (PW002516); Stress-activated signalling pathways: high osmolarity 1469654356 (PW002970); Stress-activated signalling pathways: high osmolarity test 1 (PW002773); Stress-activated signalling pathways: low osmolarity (PW002515)

Gene Ontology:
Function: histidine phosphotransfer kinase activity; osmosensory signaling via phosphorelay pathway; protein histidine kinase binding; phosphorylation; transferase activity, transferring phosphorus-containing groups; nucleus; cytoplasm